N(7)-methylguanine-tRNA biosynthesis in Haemophilus influenzae (strain PittGG)

Class: tRNA modification

Member: tRNA (guanine-N(7)-)-methyltransferase, gene trmB (CGSHiGG_04505), UniProt A5UGF0, EC 2.1.1.33
  guanosine(46) in tRNA + S-adenosyl-L-methionine = N(7)-methylguanosine(46) in tRNA + S-adenosyl-L-homocysteine [RHEA:42708]
  Function: Catalyzes the formation of N(7)-methylguanine at position 46 (m7G46) in tRNA.
  Evidence for the pathway: by sequence model
